Reaction: H+ + NADPH + (S)-all-trans-4-Hydroxyretinal <-> NADP+ + (S)-all-trans-4-Hydroxyretinol (SABIO-RK)

Homo sapiens: aldehyde reductase (EC 1.1.1.21).
  - (S)-all-trans-4-Hydroxyretinal + NADPH + H+ => (S)-all-trans-4-Hydroxyretinol + NADP+; recombinant; pH 7.5, 25 °C; concentration(NADPH) 0.0002 M, kcat 0.2883 ± 0.025 s^-1
Homo sapiens: aldehyde reductase (EC 1.1.1.21), AKR1B1 (P15121). Source: Structural basis for the high all-trans-retinaldehyde reductase activity of the tumor marker AKR1B10 (PMID 18087047).
  - NADPH + H+ + (S)-all-trans-4-Hydroxyretinal => (S)-all-trans-4-Hydroxyretinol + NADP+; recombinant; pH 7.5, 25 °C; kcat 0.09667 ± 0.002667 s^-1, concentration(NADPH) 0.0002 M